Bovine milk
Organism: Homo sapiens
Source: Vesiclepedia, tissue

Members (36):
ANXA1, ANXA2, APOA1, ATP5F1D, AZGP1, C3, CANX, CASP3, CEACAM8, CLU, CSN1S1, CSN2, DEFA1B, ERP29, FOLR1, GNAI3, HSP90AA1, IL19, JCHAIN, LCP1, MSN, PLIN2, PLIN3, PRDX3, RAB5B, RAB5C, RAB8A, RAC1, RPS14, RPS19, SDCBP, SLC1A5, SLC5A1, SSR4, TLR2, YWHAQ